Organism: Homo sapiens
Source: miRTarBase
Content: experimentally tested microRNA to target interactions; genes are those of the organism named

Repressed targets with strong evidence (2):
- UMAD1 (UBAP1-MVB12-associated (UMA) domain containing 1): Luciferase reporter assay, Western blotting, Immunofluorescence, qRT-PCR; PMID 33042427
- ZIC2 (Zic family zinc finger 2): Luciferase reporter assay, Western blotting, Microarray, Immunohistochemistry (IHC), RNA-seq; PMID 32555352

Weak evidence from HITS-CLIP, PMID 19536157 (7):
OLR1, PHF7, PRKX, SIGLEC8, TRIM66, TTC39C, ZNF549

Weak evidence from HITS-CLIP, PMID 23313552 (18):
ALDH1B1 CFAP97D1 CLPB MYLK3 CDC73 FBXL3 PHTF2 TIMM29 LYZ DDX19B MXRA7 TRAPPC2 CAMK2N1 HERPUD2 PLA2G2C EEIG2 TUFT1 TMED4

Weak evidence from HITS-CLIP, PMID 23706177 (3):
CA6, MTX3, TRMT9B

Weak evidence from HITS-CLIP, PMID 23824327 (21):
- POFUT2 (protein O-fucosyltransferase 2)
- SERPING1 (serpin family G member 1)
- SH2D4A (SH2 domain containing 4A)
- SLC35E2A (solute carrier family 35 member E2A (pseudogene))
- KIN (Kin17 DNA and RNA binding protein)
- RNF152 (ring finger protein 152)
- KNSTRN (kinetochore localized astrin (SPAG5) binding protein)
- COX18 (cytochrome c oxidase assembly factor COX18)
- S1PR3 (sphingosine-1-phosphate receptor 3)
- ANKRD42 (ankyrin repeat domain 42)
- PCNP (PEST proteolytic signal containing nuclear protein)
- DEFB105B (defensin beta 105B)
- KLLN (killin, p53 regulated DNA replication inhibitor)
- CD40LG (CD40 ligand)
- QNG1 (Q-nucleotide N-glycosylase 1)
- MAP2K2 (mitogen-activated protein kinase kinase 2)
- BNC2 (basonuclin zinc finger protein 2)
- DEFB105A (defensin beta 105A)
- NUP42 (nucleoporin 42)
- SCUBE3 (signal peptide, CUB domain and EGF like domain containing 3)
- NKAPL (NFKB activating protein like)

Weak evidence from HITS-CLIP, PMID 24906430 (2):
- ANGPT4 (angiopoietin 4)
- SPRYD4 (SPRY domain containing 4)

Weak evidence from HITS-CLIP, PMID 27418678 (6):
SYAP1, TRMT2B, VSNL1, ZNF417, OR7D2, FAXC

Weak evidence from HITS-CLIP, PMID 28735896 (1):
UQCRFS1

Weak evidence from PAR-CLIP, PMID 20371350 (7):
- MIDN (midnolin)
- CHCHD4 (coiled-coil-helix-coiled-coil-helix domain containing 4)
- CKAP2L (cytoskeleton associated protein 2L)
- ERBIN (erbb2 interacting protein)
- TMC5 (transmembrane channel like 5)
- GPR173 (G protein-coupled receptor 173)
- ENSA (endosulfine alpha)

Weak evidence from PAR-CLIP, PMID 21572407 (12):
AKR7A2, CC2D2A, COLEC10, CSTF2T, CXCL10, EIF3H, ERCC4, F2RL2, GAPVD1, SACK1F, ZNF331, ZNF611

Weak evidence from PAR-CLIP, PMID 22012620 (4):
TADA2A HEPH CCSER2 CSTF1

Weak evidence from PAR-CLIP, PMID 22100165 (8):
TMPRSS15, FZD5, FKBP1A, RPL12, SAMD9L, METRN, SEPHS1, H2BC8

Weak evidence from PAR-CLIP, PMID 22291592 (3):
NBEAL1, TMEM245, ZBED3

Weak evidence from PAR-CLIP, PMID 23446348 (6):
TMED7, PPTC7, UGDH, ARID2, ZNF783, CNTN4

Weak evidence from PAR-CLIP, PMID 23592263 (14):
ABCC5, DCAF7, DCTN4, GABRB1, H2AC12, HES7, KLHL38, POLR3E, SLC2A14, SLFN12L, STMP1, USP36, ZFX, ZNF619

Weak evidence from PAR-CLIP, PMID 24398324 (1):
- RANBP10 (RAN binding protein 10)

Weak evidence from PAR-CLIP, PMID 26701625 (12):
- SLC16A3 (solute carrier family 16 member 3)
- HDGF (heparin binding growth factor)
- PCGF3 (polycomb group ring finger 3)
- HCAR1 (hydroxycarboxylic acid receptor 1)
- JADE2 (jade family PHD finger 2)
- CDK16 (cyclin dependent kinase 16)
- EGR3 (early growth response 3)
- LINC01556 (long independently transcribed non-coding RNA 1556)
- B4GALT5 (beta-1,4-galactosyltransferase 5)
- CHD3 (chromodomain helicase DNA binding protein 3)
- PPIP5K1 (diphosphoinositol pentakisphosphate kinase 1)
- USP22 (ubiquitin specific peptidase 22)

Weak evidence from PAR-CLIP, PMID 27292025 (34):
DSEL, NUCB1, SESN1, NPY4R, CRK, ZNF440, COL9A2, RPL7L1, STK32A, FBXO47, ATP6V0A2, ARL5A, QSOX1, KLF10, CDKN1A, PRXL2C, SMTNL2, KCNN3, FOXL2NB, ZNF157, SPC24, SOCS5, MBD3, ZNF716, IRAK2,
VHL, GNL3L, ZNF487, TSPEAR-AS2, RPL18A, ZNF850, HTR5A-AS1, RASSF9, MSMO1

microRNA: hsa-miR-873-3p
